Target: SRGAP2
Organism: Homo sapiens
Identifier: O75044
Protein name: SLIT-ROBO Rho GTPase-activating protein 2

Regulation collected from pathway and interaction resources:
1. ROBO1 (Roundabout homolog 1) activates SRGAP2 [DIP, HINT, HPRD, KEGG; PMID 26365803, 11672528]
2. Signalling regulators without a cited paper, each activates SRGAP2: ROBO2 [KEGG]
3. AR (Androgen receptor) regulates transcription of SRGAP2 [HTRIdb; PMID 20610535]
4. FOXP3 (Forkhead box protein P3) regulates transcription of SRGAP2 [HTRIdb; PMID 20554955]
5. MYCN (N-myc proto-oncogene protein) induces transcription of SRGAP2 [HTRI, HTRIdb, DoRothEA confidence D; PMID 16093321]
6. hsa-miR-145 targets the mRNA of SRGAP2 [miRTarBase; PMID 33859759]
7. hsa-miR-29a-3p targets the mRNA of SRGAP2 [miRTarBase; PMID 24085298]
8. hsa-miR-29b targets the mRNA of SRGAP2 [miRTarBase; PMID 36277474]
9. Binding partners, no direction known: FASLG [HINT, IntAct, Lit-BM-17, SPIKE; PMID 16318909, 19807924]; SRGAP2 [DIP, HINT, IntAct; PMID 26365803, 20810653]; YWHAG [DOMINO, HINT, HPRD, IntAct, SPIKE; PMID 15324660, 17353931, 33961781, 35271311, 36931259, 17145710]; YWHAZ [HINT, IntAct, SPIKE; PMID 15161933, 33961781, 35271311, 36931259]

Intercellular roles and location: intracellular, intracellular intercellular related, plasma membrane, transmembrane